MNXR206244: reaction in the MetaNetX namespace

Reaction: (2-Hydroxy-3-octadeca-6,9,12-trienoyloxypropyl) 2-(trimethylazaniumyl)ethyl phosphate + R total 2 position = Phosphatidylcholine + H2O
Not balanced or not checked.

The same reaction in each source database:
- VMH PCHOLN1836_HSPLA2: Water + Phosphatidylcholine => h + R total 2 position + 1-Octadeca-Trienoylglycerophosphocholine, Sn1-Lpc (18:3, Delta 6, 9, 12)
